Text mining of the figure suggests these Homo sapiens genes: GDNF, AQP4, IL1B, C3, ROS1, AQP9

Caption: The role of astrocytic AQP4/9, P2X7R, and Kir6.1 channels in PD. AQP4 deficiency fails to upregulate TGF-β1 and GDNF expression, and upregulates the IKK/NF-κB pathway, which subsequently facilitates TNF-α and IL-1β production and results in an inflammatory response. AQP9 channels are located on the IMM and allow environmental toxins such as MPP+ to enter the mitochondria. In addition, Kir6.1 deficiency fails to upregulate LC3-II and PINK1/Parkin, leading to impairment mitophagy, which can result in excessive damage of the mitochondria, and subsequently lead to ROS production. Kir6.1 deficiency can also lead to NF-κB activation and subsequently facilitate complement C3 production. Complement C3 then acts on neuronal C3aR to cause dopaminergic neuronal death. Astrocytic P2X7R overexpression can result in excessive Ca2+ influx; this can upregulate the level of lipid mediators of cysteinyl leukotrienes and subsequently lead to inflammation. AQP, aquaporin; C3aR, C3a anaphylatoxin receptor; GDNF, glial cell line–derived neurotrophic factor; IKK, IKB kinase; IL-1β, interleukin-1β; IMM, inner mitochondrial membrane; MPP+, methylphenylpyridine; NF-κB, nuclear factor κB; P2X7R, P2X7 receptor; PD, Parkinson’s disease; PINK1, PTEN-induced putative kinase 1; ROS, reactive oxygen species; TGF-β1, transforming growth factor β1; TNF-α, tumor necrosis factor α.
Paper: Ion Channel Dysfunction in Astrocytes in Neurodegenerative Diseases. Sijian Wang, et al. Front Physiol. 2022;13:814285. PMC8864228, F2
Pathway figure: Ion Channel Dysfunction in Astrocytes in Neurodegenerative Diseases
